Immune System

Organism: Homo sapiens
Source: Reactome R-HSA-168256

Contains the pathways:
- Innate Immune System
- Cytokine Signaling in Immune system
- Adaptive Immune System

Humans are exposed to millions of potential pathogens daily, through contact, ingestion, and inhalation. Our ability to avoid infection depends on the adaptive immune system and during the first critical hours and days of exposure to a new pathogen, our innate immune system.

Genes (sub-pathways included) (2272): 10090, 10168, 10404, 11345, 11346, 11986, 12790, 12857, 12900, 13826, 47205819, 4860, 4960, 5004, 6591, 6774, 6776, 6789, 6881, 6884, 6890, 6972, 7335, 7462, 7637, 7999, 8338, 8339, 8340, 8711, 9093, 9218, 9295, 9704, 9758, 9847, A1BG, A2M, AAAS, AAMP, ABCA13, ABCE1, ABI1, ABI2, ABL1, ABL2, ACAA1, ACLY, ACP3, ACTB, ACTG1, ACTR10, ACTR1A, ACTR1B, ACTR2, ACTR3, ADA2, ADAM10, ADAM17, ADAM8, ADAMTSL4-AS1, ADAR, ADGRE3, ADGRE5, ADGRG3, ADRM1, AGA, AGER, AGL, AGO1, AGO2, AGO3, AGO4, AGPAT2, AHCYL1, AHSG, AIM2, AIP, AKT1, AKT2, AKT3, ALAD, ALDH3B1, ALDOA, ALDOC, ALOX15, ALOX5, ALPK1, AMPD3, ANAPC1, ANAPC10, ANAPC11, ANAPC13, ANAPC2, ANAPC4, ANAPC5, ANAPC7, ANO6, ANPEP, ANXA1, ANXA2, AOC1, AP1B1, AP1G1, AP1M1, AP1M2, AP1S1, AP1S2, AP1S3, AP2A1, AP2A2, AP2B1, AP2M1, AP2S1, APAF1, APEH, APOB, APP, APRT, AREL1, ARF1, ARG1, ARHGAP45, ARHGAP9, ARIH1, ARIH2, ARL8A, ARMC8, ARPC1A, ARPC1B, ARPC2, ARPC3, ARPC4, ARPC5, ARSA, ARSB, ART1, ASAH1, ASB1, ASB10, ASB11, ASB12, ASB13, ASB14, ASB15, ASB16, ASB17, ASB18, ASB2, ASB3, ASB4, ASB5, ASB6, ASB7, ASB8, ASB9, ASH2L, ATAD3B, ATF1, ATF2, ATF3, ATF6, ATG12, ATG14, ATG5, ATG7, ATOX1, ATP11A, ATP11B, ATP6AP2, ATP6V0A1, ATP6V0A2, ATP6V0A4, ATP6V0B, ATP6V0C, ATP6V0D1, ATP6V0D2, ATP6V0E1, ATP6V0E2, ATP6V1A, ATP6V1B1, ATP6V1B2, ATP6V1C1, ATP6V1C2, ATP6V1D, ATP6V1E1, ATP6V1E2, ATP6V1F, ATP6V1G1, ATP6V1G2, ATP6V1G3, ATP6V1H, ATP7A, ATP8A1, ATP8B4, AZU1, B2M, B3GNT3, B4GALT1, BAIAP2, BATF, BCL10, BCL2, BCL2L1, BCL2L11, BCL6, BECN1, BIN2, BIRC2, BIRC3, BIRC5, BLK, BLMH, BLNK, BOLA2, BPI, BPIFA1, BPIFA2, BPIFB1, BPIFB2, BPIFB4, BPIFB6, BRD4, BRI3, BRK1, BRWD1, BST1, BST2, BTBD1, BTBD6, BTK, BTLA, BTN1A1, BTN2A1, BTN2A2, BTN3A1, BTN3A2, BTN3A3, BTNL2, BTNL8, BTNL9, BTRC, C1QA, C1QB, C1QBP, C1QC, C1R, C1S, C1orf35, C2, C3, C3AR1, C4A, C4B, C4BPA, C4BPB, C5, C5AR1, C5AR2, C6, C6orf120, C7, C8A, C8B, C8G, C9, CA1, CAB39, CALM1, CALM2, CALM3, CALML5, CALR, CAMK2A, CAMK2B, CAMK2D, CAMK2G, CAMP, CAND1, CANT1, CANX, CAP1, CAPN1, CAPZA1, CAPZA2, CAPZA3, CAPZB, CARD11, CARD9, CASP1, CASP10, CASP2, CASP3, CASP4, CASP5, CASP8, CASP9, CAT, CBL, CBLB, CBLL2, CCL11, CCL17, CCL19, CCL2, CCL20, CCL22, CCL3, CCL3L1, CCL3L3, CCL4, CCL5, CCND1, CCNF, CCR1, CCR2, CCR5, CCR6, CCT2, CCT8, CD101, CD14, CD160, CD177, CD180, CD19, CD1A, CD1B, CD1C, CD1D, CD200, CD200R1, CD207, CD209, CD22, CD226, CD247, CD27, CD274, CD28, CD300A, CD300C, CD300E, CD300LB, CD300LD, CD300LF, CD300LG, CD33, CD34, CD36, CD3D, CD3E, CD3G, CD4, CD40, CD40LG, CD44, CD46, CD47, CD53, CD55, CD58, CD59, CD63, CD68, CD70, CD74, CD79A, CD79B, CD80, CD81, CD86, CD8A, CD8B, CD93, CD96, CD99, CDA, CDC16, CDC20, CDC23, CDC26, CDC27, CDC34, CDC42, CDC50A, CDH1, CDK1, CDK13, CDK4, CDKN1A, CDKN1B, CEACAM1, CEACAM3, CEACAM6, CEACAM8, CEBPD, CENPE, CENPS, CENPX, CEP290, CFB, CFD, CFH, CFHR1, CFHR2, CFHR3, CFHR4, CFHR5, CFI, CFL1, CFP, CGAS, CHGA, CHI3L1, CHIT1, CHRNB4, CHUK, CIITA, CISH, CKAP4, CLCF1, CLEC10A, CLEC12A, CLEC2B, CLEC2D, CLEC4A, CLEC4C, CLEC4D, CLEC4E, CLEC4G, CLEC5A, CLEC6A, CLEC7A, CLTA, CLTC, CLU, CMTM6, CNN2, CNPY3, CNTF, CNTFR, COL1A2, COLEC10, COLEC11, COLEC12, COMMD3, COMMD9, COPB1, COPS5, COTL1, CPB2, CPN1, CPN2, CPNE1, CPNE3, CPPED1, CR1, CR2, CRACR2A, CRCP, CREB1, CREBBP, CREG1, CRISP3, CRISPLD2, CRK, CRKL, CRLF1, CRLF2, CRP, CRTAM, CSF1, CSF1R, CSF2, CSF2RA, CSF2RB, CSF3, CSF3R, CSH1, CSK, CSNK2A1, CSNK2A2, CSNK2B, CST3, CSTB, CTF1, CTLA4, CTNNB1, CTSA, CTSB, CTSC, CTSD, CTSE, CTSF, CTSG, CTSH, CTSK, CTSL, CTSO, CTSS, CTSV, CTSZ, CUL1, CUL2, CUL3, CUL5, CUL7, CXADR, CXCL1, CXCL10, CXCL2, CXCL8, CXCR1, CXCR2, CYB5R3, CYBA, CYBB, CYFIP1, CYFIP2, CYLD, CYSTM1, DAD1, DAPP1, DBNL, DCAF1, DCD, DCTN1, DCTN2, DCTN3, DCTN4, DCTN5, DCTN6, DDOST, DDX3X, DDX41, DEFA1, DEFA3, DEFA4, DEFA5, DEFA6, DEFB1, DEFB103A, DEFB104A, DEFB105A, DEFB106A, DEFB107A, DEFB108A, DEFB108B, DEFB109B, DEFB110, DEFB112, DEFB113, DEFB114, DEFB115, DEFB116, DEFB117, DEFB118, DEFB119, DEFB121, DEFB123, DEFB124, DEFB125, DEFB126, DEFB127, DEFB128, DEFB129, DEFB130A, DEFB130B, DEFB131A, DEFB132, DEFB133, DEFB134, DEFB135, DEFB136, DEFB4A, DEGS1, DERA, DERL1, DERL2, DERL3, DET1, DGAT1, DHX36, DHX58, DHX9, DIAPH1, DNAJC13, DNAJC3, DNAJC5, DNASE1L1, DNM1, DNM2, DNM3, DOCK1, DOCK2, DOK3, DPP7, DPY30, DSC1, DSG1, DSN1, DSP, DTX3L, DTX4, DUS2, DUSP3, DUSP4, DUSP6, DUSP7, DYNC1H1, DYNC1I1, DYNC1I2, DYNC1LI1, DYNC1LI2, DYNLL1, DYNLL2, DYNLT1, DZIP3, EBI3, ECSIT, EDA, EDA2R, EDAR, EDARADD, EEA1, EED, EEF1A1, EEF2, EGR1, EIF2AK2, EIF2AK3, EIF2S1, EIF2S2, EIF2S3, EIF4A1, EIF4A2, EIF4A3, EIF4E, EIF4E2, EIF4E3, EIF4G1, EIF4G2, EIF4G3, ELANE, ELK1, ELMO1, ELMO2, ELOB, ELOC, ENAH, ENPP4, EP300, EPAS1, EPPIN, EPX, ERAP1, ERAP2, ERLEC1, ERLIN1, ERLIN2, ERP44, EVL, EZH2, F12, F13A1, F2, FAAP100, FAAP20, FAAP24, FABP5, FADD, FAF2, FANCA, FANCB, FANCC, FANCE, FANCF, FANCG, FANCL, FANCM, FASLG, FBXL12, FBXL13, FBXL14, FBXL15, FBXL16, FBXL18, FBXL19, FBXL20, FBXL21P, FBXL22, FBXL3, FBXL4, FBXL5, FBXL7, FBXL8, FBXO10, FBXO11, FBXO15, FBXO17, FBXO2, FBXO21, FBXO22, FBXO27, FBXO30, FBXO31, FBXO32, FBXO4, FBXO40, FBXO41, FBXO44, FBXO6, FBXO7, FBXO9, FBXW10, FBXW11, FBXW12, FBXW2, FBXW4, FBXW5, FBXW7, FBXW8, FBXW9, FCAR, FCER1A, FCER1G, FCER2, FCGR1A, FCGR1B, FCGR1BP, FCGR2A, FCGR2B, FCGR3A, FCGR3B, FCN1, FCN2, FCN3, FGA, FGB, FGF2, FGG, FGL2, FGR, FKBP1A, FKBP5, FLG2, FLNA, FLNB, FLT3, FLT3LG, FN1, FNTA, FNTB, FOLR3, FOS, FOSB, FOXO1, FOXO3, FPR1, FPR2, FRK, FRMPD3, FSCN1, FTH1, FTL, FUCA1, FUCA2, FURIN, FYB1, FYN, FZR1, GAA, GAB2, GAB3, GALNS, GAN, GATA3, GBP1, GBP2, GBP3, GBP4, GBP5, GBP6, GBP7, GCA, GDI2, GGH, GH1, GH2, GHDC, GHR, GLA, GLB1, GLIPR1, GLMN, GLYCAM1, GM2A, GMFG, GNLY, GNS, GOLGA7, GPI, GPR84, GRAP2, GRB10, GRB2, GRN, GSDMD, GSDME, GSK3B, GSN, GSTA2, GSTO1, GSTP1, GUSB, GYG1, GZMM, H2AB1, H2AC14, H2AC18, H2AC20, H2AC4, H2AC6, H2AC7, H2AJ, H2AX, H2AZ1, H2AZ2, H2BC1, H2BC11, H2BC12, H2BC12L, H2BC13, H2BC14, H2BC15, H2BC17, H2BC21, H2BC26, H2BC3, H2BC4, H2BC5, H2BC9, H3-3A, H3C1, H3C15, H4C1, HACE1, HAVCR2, HBB, HCK, HCST, HEBP2, HECTD1, HECTD2, HECTD3, HECW2, HERC1, HERC2, HERC3, HERC4, HERC5, HERC6, HEXB, HGF, HGSNAT, HIF1A, HK3, HLA-A, HLA-B, HLA-C, HLA-DMA, HLA-DMB, HLA-DOA, HLA-DOB, HLA-DPA1, HLA-DPB1, HLA-DQA1, HLA-DQA2, HLA-DQB1, HLA-DQB2, HLA-DRA, HLA-DRB1, HLA-DRB3, HLA-DRB4, HLA-DRB5, HLA-E, HLA-F, HLA-G, HLA-H, HMGB1, HMOX1, HMOX2, HNRNPA2B1, HNRNPDL, HNRNPF, HP, HPSE, HRAS, HRG, HRNR, HSP90AA1, HSP90AB1, HSP90B1, HSPA1A, HSPA1B, HSPA1L, HSPA2, HSPA5, HSPA6, HSPA8, HSPA9, HTN1, HTN3, HUWE1, HVCN1, ICAM1, ICAM2, ICAM3, ICAM4, ICAM5, ICOS, ICOSLG, IDH1, IFI16, IFI27, IFI30, IFI35, IFI44, IFI44L, IFI6, IFIH1, IFIT1, IFIT2, IFIT3, IFIT5, IFITM1, IFITM2, IFITM3, IFNA1, IFNA10, IFNA13, IFNA14, IFNA16, IFNA17, IFNA2, IFNA21, IFNA4, IFNA5, IFNA6, IFNA7, IFNA8, IFNAR1, IFNAR2, IFNB1, IFNG, IFNGR1, IFNGR2, IFNL1, IFNL2, IFNL3, IFNLR1, IGF2R, IGHD, IGHE, IGHG1, IGHG2, IGHG3, IGHG4, IGHM, IGHV, IGHV1-2, IGHV1-46, IGHV1-69, IGHV2-5, IGHV2-70, IGHV3-11, IGHV3-13, IGHV3-23, IGHV3-30, IGHV3-33, IGHV3-48, IGHV3-53, IGHV3-7, IGHV3-9, IGHV4-34, IGHV4-39, IGHV4-59, IGHV7-81, IGKC, IGKV1-12, IGKV1-16, IGKV1-17, IGKV1-5, IGKV1D-12, IGKV1D-16, IGKV1D-33, IGKV1D-39, IGKV2-29, IGKV2-30, IGKV2D-28, IGKV2D-30, IGKV2D-40, IGKV3-11, IGKV3-15, IGKV3-20, IGKV3D-20, IGKV4-1, IGKV5-2, IGLC1, IGLC2, IGLC3, IGLC6, IGLC7, IGLV, IGLV1-36, IGLV1-40, IGLV1-44, IGLV1-47, IGLV1-51, IGLV10-54, IGLV11-55, IGLV2-11, IGLV2-14, IGLV2-18, IGLV2-23, IGLV2-33, IGLV2-8, IGLV3-1, IGLV3-12, IGLV3-16, IGLV3-19, IGLV3-21, IGLV3-22, IGLV3-25, IGLV3-27, IGLV4-3, IGLV4-60, IGLV4-69, IGLV5-37, IGLV5-45, IGLV6-57, IGLV7-43, IGLV7-46, IGLV8-61, IKBIP, IKBKB, IKBKE, IKBKG, IL10, IL10RA, IL10RB, IL11, IL11RA, IL12A, IL12B, IL12RB1, IL12RB2, IL13, IL13RA1, IL13RA2, IL15, IL15RA, IL16, IL17A, IL17C, IL17F, IL17RA, IL17RB, IL17RC, IL17RE, IL18, IL18BP, IL18R1, IL18RAP, IL19, IL1A, IL1B, IL1R1, IL1R2, IL1RAP, IL1RAPL1, IL1RN, IL2, IL20, IL20RA, IL20RB, IL21, IL21R, IL22, IL22RA1, IL22RA2, IL23A, IL23R, IL24, IL25, IL26, IL27, IL27RA, IL2RA, IL2RB, IL2RG, IL3, IL31, IL31RA, IL32, IL33, IL33R, IL34, IL36A, IL36B, IL36G, IL36R, IL36RN, IL37, IL38, IL3RA, IL4, IL4R, IL5, IL5RA, IL6, IL6R, IL6ST, IL7, IL7R, IL9, IL9R, ILF2, ILF3, IMPDH1, IMPDH2, INPP5D, INPPL1, IP6K2, IQGAP1, IQGAP2, IRAG2, IRAK1, IRAK2, IRAK3, IRAK4, IRF1, IRF2, IRF3, IRF4, IRF5, IRF6, IRF7, IRF8, IRF9, IRS1, IRS2, ISG15, ISG20, IST1, ITCH, ITGA4, ITGAL, ITGAM, ITGAV, ITGAX, ITGB1, ITGB2, ITGB5, ITGB7, ITK, ITLN1, ITPR1, ITPR2, ITPR3, JAK1, JAK2, JAK3, JAML, JUN, JUNB, JUND, JUP, KBTBD13, KBTBD6, KBTBD7, KBTBD8, KCMF1, KCNAB2, KCTD6, KCTD7, KEAP1, KIF11, KIF15, KIF18A, KIF20A, KIF22, KIF23, KIF26A, KIF2A, KIF2B, KIF2C, KIF3A, KIF3B, KIF3C, KIF4A, KIF4B, KIF5A, KIF5B, KIF5C, KIFAP3, KIR2DL1, KIR2DL2, KIR2DL3, KIR2DL4, KIR2DS1, KIR2DS2, KIR2DS4, KIR2DS5, KIR3DL1, KIR3DL2, KIR3DS1, KLC1, KLC2, KLC3, KLC4, KLHL11, KLHL13, KLHL2, KLHL20, KLHL21, KLHL22, KLHL25, KLHL3, KLHL41, KLHL42, KLHL5, KLHL9, KLKB1, KLRB1, KLRC1, KLRC2, KLRD1, KLRF1, KLRG1, KLRK1, KMT2A, KMT2C, KNG1, KPNA1, KPNA2, KPNA3, KPNA4, KPNA5, KPNA7, KPNB1, KRAS, KRT1, LAG3, LAIR1, LAIR2, LAMA5, LAMP1, LAMP2, LAMTOR1, LAMTOR2, LAMTOR3, LAT, LAT2, LBP, LCK, LCN2, LCP1, LCP2, LEAP2, LEF1, LGALS3, LGALS9, LGMN, LIF, LIFR, LILRA1, LILRA2, LILRA3, LILRA4, LILRA5, LILRA6, LILRB1, LILRB2, LILRB3, LILRB4, LILRB5, LIMK1, LMNB1, LMO7, LNPEP, LNX1, LONRF1, LPCAT1, LPO, LRG1, LRR1, LRRC14, LRRC41, LRRC7, LRRFIP1, LRSAM1, LTA, LTA4H, LTB, LTBR, LTF, LTN1, LY86, LY96, LYN, LYZ, MADCAM1, MAGT1, MALT1, MAN2B1, MANBA, MAOA, MAP2K1, MAP2K3, MAP2K4, MAP2K6, MAP2K7, MAP3K1, MAP3K14, MAP3K3, MAP3K7, MAP3K8, MAPK1, MAPK10, MAPK11, MAPK12, MAPK13, MAPK14, MAPK3, MAPK7, MAPK8, MAPK9, MAPKAP1, MAPKAPK2, MAPKAPK3, MAPT, MASP1, MASP2, MAVS, MBL2, MCEMP1, MCL1, MEF2A, MEF2C, MEFV, MEX3C, MGAM, MGRN1, MGST1, MIB2, MICA, MICB, MID1, MIF, MIR138-1, MIR140, MIR142, MIR148A, MIR152, MIR200B, MIR200C, MIR340, MIR34A, MIR34B, MIR34C, MIR424, MIR429, MIR93, MIRLET7A1, MKRN1, MLEC, MLST8, MME, MMP1, MMP2, MMP25, MMP3, MMP8, MMP9, MNDA, MOSPD2, MOV10, MPO, MRC1, MRC2, MRE11, MS4A2, MS4A3, MSN, MT2A, MTAP, MTOR, MUC1, MUC12, MUC13, MUC15, MUC16, MUC17, MUC19, MUC2, MUC20, MUC21, MUC3A, MUC3B, MUC4, MUC5AC, MUC5B, MUC6, MUC7, MUCL1, MVP, MX1, MX2, MYC, MYCN, MYD88, MYH2, MYH9, MYLIP, MYO10, MYO1C, MYO5A, MYO9B, N4BP1, NANOG, NAPRT, NBEAL2, NCAM1, NCF1, NCF2, NCF4, NCK1, NCKAP1, NCKAP1L, NCKIPSD, NCR1, NCR2, NCR3, NCR3LG1, NCSTN, NDC1, NDN, NDUFC2, NECTIN2, NEDD4, NEDD4L, NEK2, NEU1, NF2, NFAM1, NFASC, NFATC1, NFATC2, NFATC3, NFE2L2, NFKB1, NFKB2, NFKBIA, NFKBIB, NFKBIE, NHLRC3, NIT2, NKIRAS1, NKIRAS2, NLRC3, NLRC4, NLRC5, NLRP1, NLRP3, NLRP4, NLRX1, NME2, NOD1, NOD2, NOS1, NOS2, NOS3, NPC2, NPDC1, NPEPPS, NPM1, NRAS, NUP107, NUP133, NUP153, NUP155, NUP160, NUP188, NUP205, NUP210, NUP214, NUP35, NUP37, NUP42, NUP43, NUP50, NUP54, NUP58, NUP62, NUP85, NUP88, NUP93, NUP98, OAS1, OAS2, OAS3, OASL, OLFM4, OLR1, OPRD1, OPRM1, OPTN, ORAI1, ORAI2, ORM1, ORM2, ORMDL3, OS9, OSBPL1A, OSCAR, OSM, OSMR, OST4, OSTC, OSTF1, OTUD5, P2RX1, P2RX7, P4HB, PA2G4, PADI2, PAFAH1B2, PAG1, PAK1, PAK2, PAK3, PANX1, PCBP2, PDAP1, PDCD1, PDCD1LG2, PDCD4, PDE12, PDIA3, PDPK1, PDXK, PDZD11, PECAM1, PELI1, PELI2, PELI3, PFKL, PGAM1, PGGT1B, PGLYRP1, PGLYRP2, PGLYRP3, PGLYRP4, PGM1, PGM2, PGRMC1, PI3, PIANP, PIAS1, PIGR, PIK3AP1, PIK3C3, PIK3CA, PIK3CB, PIK3CD, PIK3CG, PIK3R1, PIK3R2, PIK3R3, PIK3R4, PIK3R5, PIK3R6, PILRA, PILRB, PIM1, PIN1, PITPNA, PJA1, PJA2, PKM, PKP1, PLA2G2A, PLA2G6, PLAC8, PLAU, PLAUR, PLCG1, PLCG2, PLD1, PLD2, PLD3, PLD4, PLEKHO2, PLPP4, PLPP5, PML, PNP, POLR1C, POLR1D, POLR2E, POLR2F, POLR2H, POLR2K, POLR2L, POLR3A, POLR3B, POLR3C, POLR3D, POLR3E, POLR3F, POLR3G, POLR3GL, POLR3H, POLR3K, POM121, POM121C, POMC, POU2F1, PPBP, PPIA, PPIE, PPL, PPM1B, PPP2CA, PPP2CB, PPP2R1A, PPP2R1B, PPP2R5A, PPP2R5B, PPP2R5C, PPP2R5D, PPP2R5E, PPP3CA, PPP3CB, PPP3R1, PRCP, PRDX4, PRDX6, PRG2, PRG3, PRKAA1, PRKAA2, PRKAB1, PRKAB2, PRKACA, PRKACB, PRKACG, PRKAG1, PRKAG2, PRKAG3, PRKCB, PRKCD, PRKCE, PRKCQ, PRKCSH, PRKDC, PRKG1, PRKN, PRKRA, PRL, PRLR, PROS1, PRR5, PRSS2, PRSS3, PRTN3, PSAP, PSEN1, PSMA1, PSMA2, PSMA3, PSMA4, PSMA5, PSMA6, PSMA7, PSMB1, PSMB10, PSMB2, PSMB3, PSMB4, PSMB5, PSMB6, PSMB7, PSMB8, PSMB9, PSMC1, PSMC2, PSMC3, PSMC4, PSMC5, PSMC6, PSMD1, PSMD11, PSMD12, PSMD13, PSMD14, PSMD2, PSMD3, PSMD6, PSMD7, PSMD8, PSME1, PSME2, PSTPIP1, PTAFR, PTEN, PTGES2, PTGS2, PTK2, PTK2B, PTPN1, PTPN11, PTPN12, PTPN13, PTPN14, PTPN18, PTPN2, PTPN20, PTPN22, PTPN23, PTPN4, PTPN5, PTPN6, PTPN7, PTPN9, PTPRB, PTPRC, PTPRJ, PTPRN2, PTPRZ1, PTX3, PVR, PYCARD, PYGB, PYGL, QPCT, QSOX1, RAB10, RAB14, RAB18, RAB24, RAB27A, RAB31, RAB37, RAB3A, RAB3D, RAB44, RAB4B, RAB5B, RAB5C, RAB6A, RAB7A, RAB9B, RAC1, RAC2, RACGAP1, RAE1, RAET1E, RAF1, RAG1, RAG2, RALA, RANBP2, RAP1A, RAP1B, RAP1GAP, RAP1GAP2, RAP2B, RAP2C, RAPGEF1, RAPGEF3, RAPGEF4, RASGRP1, RASGRP2, RASGRP3, RASGRP4, RBBP4, RBBP5, RBBP6, RBBP7, RBCK1, RBSN, RBX1, RCHY1, REG3A, REG3G, REL, RELA, RELB, RETN, RHOA, RHOF, RHOG, RHOU, RICTOR, RIGI, RILP, RIPK1, RIPK2, RIPK3, RLIM, RNASE2, RNASE3, RNASE6, RNASE7, RNASE8, RNASEL, RNASET2, RNF111, RNF114, RNF115, RNF123, RNF125, RNF126, RNF130, RNF135, RNF138, RNF14, RNF144B, RNF182, RNF185, RNF19A, RNF19B, RNF213, RNF216, RNF217, RNF220, RNF25, RNF34, RNF4, RNF41, RNF5, RNF6, RNF7, ROCK1, RORA, RORC, RPLP0, RPN1, RPN2, RPS27A, RPS6KA1, RPS6KA2, RPS6KA3, RPS6KA5, RSAD2, S100A1, S100A11, S100A12, S100A7, S100A7A, S100A8, S100A9, S100B, S100P, S1PR1, SAA1, SAMHD1, SAR1B, SARM1, SCAMP1, SDC1, SDCBP, SEC13, SEC22B, SEC23A, SEC24A, SEC24B, SEC24C, SEC24D, SEC31A, SEC61A1, SEC61A2, SEC61B, SEC61G, SEH1L, SEL1L, SELL, SEM1, SEMG1, SERPINA1, SERPINA3, SERPINB1, SERPINB10, SERPINB12, SERPINB2, SERPINB3, SERPINB6, SERPING1, SFN, SH2B1, SH2B3, SH2D1A, SH2D1B, SH3GL2, SH3KBP1, SH3RF1, SHC1, SIAH1, SIAH2, SIGIRR, SIGLEC1, SIGLEC10, SIGLEC11, SIGLEC12, SIGLEC14, SIGLEC15, SIGLEC16, SIGLEC5, SIGLEC6, SIGLEC7, SIGLEC8, SIGLEC9, SIKE1, SIPA1, SIRPA, SIRPB1, SKP1, SKP2, SLA, SLA2, SLAMF6, SLAMF7, SLC11A1, SLC15A4, SLC27A2, SLC2A3, SLC2A5, SLC44A2, SLCO4C1, SLPI, SMAD3, SMAD7, SMARCA4, SMURF1, SMURF2, SNAP23, SNAP25, SNAP29, SNCA, SNRPA1, SOCS1, SOCS2, SOCS3, SOCS5, SOCS6, SOD1, SOD2, SOS1, SOS2, SOX2, SP100, SPHK1, SPOP, SPSB1, SPSB2, SPSB4, SPTAN1, SPTBN2, SQSTM1, SRC, SRP14, STAT1, STAT2, STAT3, STAT4, STAT5A, STAT5B, STAT6, STBD1, STIM1, STING1, STK10, STK11IP, STOM, STT3A, STT3B, STUB1, STX1A, STX3, STX4, STXBP2, SUGT1, SUMO1, SURF4, SUZ12, SVIP, SYK, SYNGR1, TAB1, TAB2, TAB3, TALDO1, TANK, TAP1, TAP2, TAPBP, TARBP2, TARM1, TASL, TAX1BP1, TBC1D10C, TBK1, TCF7, TCF7L1, TCF7L2, TCIRG1, TCN1, TCP1, TEAD1, TEAD2, TEAD3, TEAD4, TEC, TGFB1, THEM4, THOC5, THOP1, TICAM1, TICAM2, TIFA, TIMP1, TIMP2, TIRAP, TKFC, TLR1, TLR10, TLR2, TLR3, TLR4, TLR5, TLR6, TLR7, TLR8, TLR9, TMBIM1, TMC6, TMEM179B, TMEM258, TMEM63A, TMT1A, TNF, TNFAIP3, TNFAIP6, TNFRSF11A, TNFRSF11B, TNFRSF12A, TNFRSF13B, TNFRSF13C, TNFRSF14, TNFRSF17, TNFRSF18, TNFRSF1A, TNFRSF1B, TNFRSF25, TNFRSF4, TNFRSF6B, TNFRSF8, TNFRSF9, TNFSF11, TNFSF12, TNFSF13, TNFSF13B, TNFSF14, TNFSF15, TNFSF18, TNFSF4, TNFSF8, TNFSF9, TNIP2, TNRC6A, TNRC6B, TNRC6C, TOLLIP, TOM1, TOMM70, TP53, TPP2, TPR, TRAC, TRAF2, TRAF3, TRAF6, TRAF7, TRAIP, TRAPPC1, TRAT1, TRAV19, TRAV29DV5, TRAV8-4, TRBC1, TRBV12-3, TRBV7-9, TREM1, TREM2, TREML1, TREML2, TREML4, TREX1, TRIB3, TRIM10, TRIM11, TRIM14, TRIM17, TRIM2, TRIM21, TRIM22, TRIM25, TRIM26, TRIM29, TRIM3, TRIM31, TRIM32, TRIM34, TRIM35, TRIM36, TRIM37, TRIM38, TRIM39, TRIM4, TRIM41, TRIM45, TRIM46, TRIM48, TRIM5, TRIM50, TRIM56, TRIM6, TRIM62, TRIM63, TRIM68, TRIM69, TRIM71, TRIM8, TRIM9, TRIP12, TRPC1, TRPM2, TSLP, TSPAN14, TTR, TUBB, TUBB4B, TUSC3, TWIST1, TXK, TXLNA, TXN, TXNDC5, TXNIP, TYK2, TYROBP, UBA1, UBA3, UBA5, UBA52, UBA6, UBA7, UBAC1, UBB, UBC, UBE2A, UBE2B, UBE2C, UBE2D1, UBE2D2, UBE2D3, UBE2D4, UBE2E1, UBE2E2, UBE2E3, UBE2F, UBE2G1, UBE2G2, UBE2H, UBE2I, UBE2J1, UBE2J2, UBE2K, UBE2L3, UBE2L6, UBE2M, UBE2N, UBE2O, UBE2Q1, UBE2Q2, UBE2R2, UBE2S, UBE2U, UBE2V1, UBE2V2, UBE2W, UBE2Z, UBE3A, UBE3B, UBE3C, UBE3D, UBE4A, UBOX5, UBR1, UBR2, UBR4, UFL1, ULBP1, ULBP3, UNC13D, UNC93B1, UNKL, USP14, USP18, VAMP2, VAMP3, VAMP7, VAMP8, VAPA, VASP, VAT1, VAV1, VAV2, VAV3, VCAM1, VCL, VCP, VEGFA, VHL, VIM, VNN1, VPS35L, VRK3, VTN, VTRNA2-1, WAS, WASF1, WASF2, WASF3, WASL, WDR5, WIPF1, WIPF2, WIPF3, WSB1, WWP1, WWTR1, XAF1, XDH, XRCC5, XRCC6, YAP1, YBX1, YES1, YPEL5, YWHAB, YWHAG, YWHAZ, ZAP70, ZBP1, ZBTB16, ZEB1, ZNRF1, ZNRF2
Human immunodeficiency virus type 1 BH10 genes: env
Human immunodeficiency virus type 1 (BRU ISOLATE) genes: env
HIV-1 M:B_ARV2/SF2 genes: env
HIV-1 M:B_HXB2R genes: env, tat
Human immunodeficiency virus type 1 (RF/HAT ISOLATE) genes: env
Human immunodeficiency virus type 1 (ZAIRE 6 ISOLATE) genes: env, tat
Human immunodeficiency virus type 1 (ELI ISOLATE) genes: env
Human immunodeficiency virus type 1 (BH8 ISOLATE) genes: env
Human immunodeficiency virus type 1 (MAL ISOLATE) genes: env
Human immunodeficiency virus type 1 (HXB3 ISOLATE) genes: env
HIV-1 M:B_MN genes: env
Human immunodeficiency virus type 1 (SC ISOLATE) genes: env
Human immunodeficiency virus type 1 (CDC-451 ISOLATE) genes: env
Human immunodeficiency virus type 1 (WMJ2 ISOLATE) genes: env
Human immunodeficiency virus type 1 (ZAIRE HZ321 ISOLATE) genes: env
Human immunodeficiency virus type 1 (Z-84 ISOLATE) genes: env
Human immunodeficiency virus type 1 (Z2/CDC-Z34 ISOLATE) genes: env
Human immunodeficiency virus type 1 (BRAIN ISOLATE) genes: env
Human immunodeficiency virus type 1 (JH3 ISOLATE) genes: env
Human immunodeficiency virus type 1 (NEW YORK-5 ISOLATE) genes: env, gag
Human immunodeficiency virus type 1 (ZAIRE 3 ISOLATE) genes: env
Human immunodeficiency virus type 1 (NDK ISOLATE) genes: env
Human immunodeficiency virus type 1 (SF33 ISOLATE) genes: env
Human immunodeficiency virus type 1 (SF162 ISOLATE) genes: env
Human immunodeficiency virus type 1 (MFA ISOLATE) genes: env
Human immunodeficiency virus type 1 (JRCSF ISOLATE) genes: env
Human immunodeficiency virus type 1 (OYI ISOLATE) genes: env
Human immunodeficiency virus type 1 (KB-1 isolate) genes: env
Human immunodeficiency virus type 1 (WMJ1 isolate) genes: env
Human immunodeficiency virus type 1 (isolate YU2) genes: env
Human immunodeficiency virus type 1 lw12.3 isolate genes: env
Hepatitis C virus JFH-1 genes: Unknown
Severe acute respiratory syndrome coronavirus 2 genes: 3a, 7a, 8, 9b, E, M, MN908947.3, N, S, rep
Neisseria meningitidis MC58 genes: porB
Chlamydia trachomatis D/UW-3/CX genes: mip
Escherichia coli K-12 genes: fliC
Shigella flexneri genes: ospC3
Salmonella enterica subsp. enterica serovar Typhimurium str. LT2 genes: fliC, fljB, prgJ
Staphylococcus aureus genes: hly
Candida albicans SC5314 genes: HSP70, SSA2
Human respiratory syncytial virus A2 genes: 1C, N
Influenza A virus (A/Puerto Rico/8/1934(H1N1)) genes: HA, NS
Human herpesvirus 5 strain Merlin genes: TRS1
Human respiratory syncytial virus A genes: KT992094
Human rotavirus strain P genes: VP3
Human herpesvirus 5 strain AD169 genes: UL83
Sendai virus (Z) genes: HN